two linked disacharide pentapeptide murein units (uncrosslinked, middle of chain) (cpd15511) in ModelSEED biochemistry

formula C80H126N16O43, charge -4, mass 1980.0; SMILES CC(=O)N[C@@H]1[C@@H](O[C@H](C)C(=O)N[C@@H](C)C(=O)N[C@H](CCC(=O)N[C@@H](CCC[C@@H]([NH3+])C(=O)[O-])C(=O)N[C@H](C)C(=O)N[C@H](C)C(=O)[O-])C(=O)[O-])[C@H](O[C@@H]2O[C@H](CO)[C@@H](OC3O[C@H](CO)[C@@H](O[C@@H]4O[C@H](CO)[C@@H](O)[C@H](O)[C@H]4NC(C)=O)[C@H](O[C@H](C)C(=O)N[C@@H](C)C(=O)N[C@H](CCC(=O)N[C@@H](CCC[C@@H]([NH3+])C(=O)[O-])C(=O)N[C@H](C)C(=O)N[C@H](C)C(=O)[O-])C(=O)[O-])[C@H]3NC(C)=O)[C@H](O)[C@H]2NC(C)=O)[C@@H](CO)O[C@@H]1O; InChIKey BZRDVFURLNBERY-PBUZTUFVSA-J

Synonyms: [N-acetylglucosamine-N-acetylmuramoyl-L-alanyl-gamma-D-glutamyl-meso-2,6-diaminopimeloyl--D-alanyl-D-alanine]2; a peptidoglycan dimer with pentapeptide stems (meso-diaminopimelate containing); peptidoglycan dimer with pentapeptide stems (meso-diaminopimelate containing)

MetaCyc CPD0-2283; BiGG murein5p5p

Formed in:
- H2O [inside] + 2 Undecaprenyl-diphospho-N-acetylmuramoyl--N-acetylglucosamine-L-ala-D-glu-meso-2-6-diaminopimeloyl-D-ala-D-ala [inside] <=> 2 H+ [inside] + 2 Bactoprenyl diphosphate [inside] + two linked disacharide pentapeptide murein units (uncrosslinked, middle of chain) [outside] (rxn08957)
- H2O [inside] + 2 Undecaprenyl-diphospho-N-acetylmuramoyl--N-acetylglucosamine-L-ala-D-glu-meso-2-6-diaminopimeloyl-D-ala-D-ala [inside] <=> 2 H+ [inside] + 2 Bactoprenyl diphosphate [outside] + two linked disacharide pentapeptide murein units (uncrosslinked, middle of chain) [outside] (rxn13645)
Consumed in:
- two linked disacharide pentapeptide murein units (uncrosslinked, middle of chain) => H2O + D-Alanine + two disacharide linked murein units, pentapeptide crosslinked tetrapeptide (A2pm->D-ala) (middle of chain) (rxn08887)
- two linked disacharide pentapeptide murein units (uncrosslinked, middle of chain) <=> H2O + Ala-Ala + two disacharide linked murein units, pentapeptide corsslinked tripeptide (A2pm->A2pm) (middle of chain) (rxn08888)
- H2O + two linked disacharide pentapeptide murein units (uncrosslinked, middle of chain) <=> D-Alanine + two linked disacharide pentapeptide and tetrapeptide murein units (uncrosslinked, middle of chain) (rxn08892, EC 3.4.16.4)
- H2O + two linked disacharide pentapeptide murein units (uncrosslinked, middle of chain) <=> Ala-Ala + two linked disacharide pentapeptide and tripeptide murein units (uncrosslinked, middle of chain) (rxn08928, EC 3.4.17.13)
- Undecaprenyl-diphospho-N-acetylmuramoyl--N-acetylglucosamine-L-ala-D-glu-meso-2-6-diaminopimeloyl-D-ala-D-ala [inside] + two linked disacharide pentapeptide murein units (uncrosslinked, middle of chain) [outside] => H2O [inside] + H+ [inside] + Bactoprenyl diphosphate [inside] + three linked disacharide pentapeptide murein units (uncrosslinked, middle of chain) [outside] (rxn08958)
- H2O + two linked disacharide pentapeptide murein units (uncrosslinked, middle of chain) <=> L-Ala-D-Glu-meso-A2pm-D-Ala-D-Ala + a peptidoglycan dimer with pentapeptide stem (meso-diaminopimelate containing) (rxn42427)